Propionyl-CoA (cpd00086) in ModelSEED biochemistry

formula C24H36N7O17P3S, charge -4, mass 820.0; SMILES CCC(=O)SCCNC(=O)CCNC(=O)[C@H](O)C(C)(C)COP(=O)([O-])OP(=O)([O-])OC[C@H]1O[C@@H](n2cnc3c(N)ncnc32)[C@H](O)[C@@H]1OP(=O)([O-])[O-]; InChIKey QAQREVBBADEHPA-IEXPHMLFSA-J

Synonyms: 3'-phosphonatoadenosine 5'-(3-{(3R)-3-hydroxy-2,2-dimethyl-4-oxo-4-[(3-oxo-3-{[2-(propanoylsulfanyl)ethyl]amino}propyl)amino]butyl} diphosphate); Propanoyl-CoA; Propionyl coenzyme A; n-propionyl-CoA; propanoyl-CoA; propanoyl-CoA tetraanion; propanoyl-Coenzyme A(4-); propionyl-coenzyme A

KEGG C00100; MetaCyc PROPIONYL-COA; ChEBI 57392; BiGG ppcoa

Formed in:
- NADPH + H+ + Acrylyl-CoA => NADP + Propionyl-CoA (rxn00668, EC 1.3.1.-, 1.3.1.84)
- ATP + CoA + Propionate <=> ADP + Phosphate + Propionyl-CoA (rxn00669, EC 6.2.1.13)
- NAD + CoA + 3-Oxo-2-methylpropanoate <=> NADH + CO2 + Propionyl-CoA (rxn00671, EC 1.2.1.27)
- H+ + D-methylmalonyl-CoA => CO2 + Propionyl-CoA (rxn00672, EC 4.1.1.41, 4.1.1.94)
- Acrylyl-CoA + FADH2 => FAD + Propionyl-CoA (rxn00673, EC 1.3.99.3)
- ATP + CoA + Propionate <=> PPi + AMP + Propionyl-CoA (rxn00674, EC 6.2.1.1, 6.2.1.17)
- CoA + Propionyladenylate => AMP + H+ + Propionyl-CoA (rxn00675, EC 6.2.1.1, 6.2.1.17)
- Acetyl-CoA + Propionate <=> Acetate + Propionyl-CoA (rxn00677, EC 2.8.3.1)
- Pyruvate + D-methylmalonyl-CoA <=> Oxaloacetate + Propionyl-CoA (rxn00678, EC 2.1.3.1)
- CoA + H+ + 2-Methylcitrate <=> H2O + Oxaloacetate + Propionyl-CoA (rxn00679, EC 2.3.3.5, 4.1.3.31)
- CoA + H+ + 2-Hydroxyglutarate <=> H2O + Glyoxalate + Propionyl-CoA (rxn00680, EC 2.3.3.11)
- 2-Hydroxyglutarate => Glyoxalate + Propionyl-CoA (rxn00681)
- Propionate + Lactoyl-CoA <=> Propionyl-CoA + L-Lactate (rxn01056, EC 2.8.3.-, 2.8.3.1)
- CoA + 3alpha,7alpha-Dihydroxy-5beta-cholestanoyl-CoA => Propionyl-CoA + Chenodeoxycholoyl-CoA (rxn03128)
- H+ + Methylmalonyl-CoA => CO2 + Propionyl-CoA (rxn03674, EC 4.1.1.9)
- CoA + 2,6-Dimethyl-5-methylene-3-oxo-heptanoyl-CoA <=> Propionyl-CoA + 3-Isopropylbut-3-enoyl-CoA (rxn04277, EC 2.3.1.-)
- CoA + CO2 + 10-Deoxymethynolide => Malonyl-CoA + Propionyl-CoA + Methylmalonyl-CoA (rxn04319)
- CoA + CO2 + Narbonolide => Malonyl-CoA + Propionyl-CoA + Methylmalonyl-CoA (rxn04320)
- CoA + 2-Oxobutyrate <=> Formate + Propionyl-CoA (rxn04794, EC 2.3.1.-, 2.3.1.54)
- CoA + 2-Oxobutyrate + Oxidizedferredoxin <=> CO2 + H+ + Propionyl-CoA + Reducedferredoxin (rxn05940, EC 1.2.7.1, 1.2.7.2)
- NAD + CoA + Propanal <=> NADH + H+ + Propionyl-CoA (rxn09944, EC 1.2.1.-, 1.2.1.87)
- CoA + 2-Oxobutyrate + 2 ferredoxin (oxidized) 2[4Fe-4S] <=> CO2 + H+ + Propionyl-CoA + 2 ferredoxin (reduced) 2[4Fe-4S] (rxn10589)
- NAD + CoA + M_R_Methylmalonate_semialdehyde <=> NADH + CO2 + Propionyl-CoA (rxn11394)
- CoA + 3-oxopentanoyl-coa <=> Acetyl-CoA + Propionyl-CoA (rxn12285)
- NAD + CoA + 2-Oxobutyrate <=> NADH + CO2 + Propionyl-CoA (rxn12777, EC 1.2.1.M8)
- 7 H2O + ATP + 7 NAD + 8 CoA + 7 FAD + heptadecanoate (C17:0) <=> 7 NADH + PPi + AMP + 7 Acetyl-CoA + 7 H+ + Propionyl-CoA + 7 FADH2 (rxn13472)
- NAD + CoA + R-Methylmalonate-semialdehyde <=> NADH + CO2 + Propionyl-CoA (rxn13496)
- CoA + 2-Oxobutyrate + 2 Oxidizedferredoxin <=> CO2 + H+ + Propionyl-CoA + 2 Reducedferredoxin (rxn14178, EC 1.2.7.1, 1.2.7.2)
- NAD + CoA + (S)-Methylmalonate semialdehyde <=> NADH + CO2 + Propionyl-CoA (rxn15094, EC 1.2.1.27)
- H+ + L-methylmalonyl-CoA => CO2 + Propionyl-CoA (rxn15539, EC 4.1.1.41, 4.1.1.9)
- H2O + NAD + CoA + 3-Oxo-2-methylpropanoate <=> NADH + H+ + Propionyl-CoA + H2CO3 (rxn17200, EC 1.2.1.27)
- H2O + NAD + CoA + (S)-Methylmalonate semialdehyde <=> NADH + H+ + Propionyl-CoA + H2CO3 (rxn17201, EC 1.2.1.27)
- CoA + 2-Oxobutyrate + Oxidized-ferredoxins <=> CO2 + H+ + Propionyl-CoA + Reduced-ferredoxins (rxn17398, EC 1.2.7.2)
- CoA + 3,24-dioxocholest-4-en-26-oyl-CoA <=> Propionyl-CoA + 3-oxochol-4-en-24-oyl-CoA (rxn23122, EC 2.3.1.176)
- 3-oxo-23,24-bisnorchol-4-en-17-ol-22-oyl-CoA <=> Propionyl-CoA + Androstenedione (rxn23148, EC 2.3.1.-)
- H2O + 3-oxo-24-(isopropanoyl)-cholest-4,24-dien-26-oyl-CoA <=> Propionyl-CoA + 3,24-dioxo-cholest-4-en-26-oate (rxn23177, EC 3.1.2.-)
- (2R,3S)-beta-methylmalyl-CoA <=> Glyoxalate + Propionyl-CoA (rxn25271)
- ATP + NADPH + CoA + H+ + Hydracrylic acid <=> H2O + NADP + PPi + AMP + Propionyl-CoA (rxn25273)
- CoA + 3alpha,7alpha-dihydroxy-24-oxo-5beta-cholestanoyl CoA <=> Propionyl-CoA + Chenodeoxycholoyl-CoA (rxn25889, EC 2.3.1.176)
- NADH + Acrylyl-CoA + ETF-REDUCED <=> NAD + Propionyl-CoA + ETF-OXIDIZED (rxn28403, EC 1.3.99.3)
- 5 H2O + ATP + 5 NAD + 6 CoA + 5 FAD + Tridecanoate <=> 5 NADH + PPi + AMP + 5 Acetyl-CoA + 5 H+ + Propionyl-CoA + 5 FADH2 (rxn30479)
- CoA + Propinol adenylate <=> AMP + Propionyl-CoA (rxn31220, EC 6.2.1.17)
- CoA + 3alpha,7alpha-Dihydroxy-5beta-24-oxocholestanoyl-CoA <=> Propionyl-CoA + C05461 (rxn31685, EC 2.3.1.16)
- Propionyl-CoA [inside] <=> Propionyl-CoA [outside] (rxn32564)
- H2O + CoA + 3alpha,7alpha-Dihydroxy-5beta-cholestanoyl-CoA => 4 H+ + Propionyl-CoA + Chenodeoxycholoyl-CoA (rxn32881, EC 2.3.1.16)
- NADH + H+ + Acrylyl-CoA => NAD + Propionyl-CoA (rxn40050, EC 1.3.1.95)
- 2 NADPH + CO2 + 2 Acetyl-CoA + H+ + ETF-Oxidized <=> 2 NADP + CoA + Glyoxalate + Propionyl-CoA + ETF-Reduced (rxn44035)
- H2O + 3-sulfinopropanoyl-CoA => Sulfite + Propionyl-CoA (rxn44108, EC 3.13.1.4)
- CoA + 2-Oxobutyrate + 2 Oxidized-ferredoxins <=> CO2 + H+ + Propionyl-CoA + 2 Reduced-ferredoxins (rxn46173)
- H+ [outside] + D-methylmalonyl-CoA [inside] + Na+ [inside] <=> CO2 [inside] + Propionyl-CoA [inside] + Na+ [outside] (rxn49408)
- CoA + 2-Oxobutyrate + 2 oxidized [2Fe-2S]-[ferredoxin] <=> CO2 + H+ + Propionyl-CoA + 2 reduced [2Fe-2S]-[ferredoxin] (rxn50053)
- (2R,3S)-beta-methylmalyl-CoA <=> Glyoxalate + Propionyl-CoA (rxn50787)
- 17-hydroxy-3-oxochol-4-en-22-oyl-CoA <=> Propionyl-CoA + Androstenedione (rxn52324)
- 24-hydroxy-3-oxocholest-4-en-26-oyl-CoA <=> Propionyl-CoA + 22-oxocholest-4-en-3-one (rxn59743)
- CoA => Acetyl-CoA + Propionyl-CoA (rxn60101)
Consumed in:
- Propionyl-CoA + 6 Methylmalonyl-CoA <=> 7 CoA + 6 CO2 + 6-Deoxyerythronolide B (rxn00667, EC 2.3.1.94)
- Phosphate + Propionyl-CoA <=> CoA + Propionyl phosphate (rxn00670, EC 2.3.1.-, 2.3.1.222)
- Acetyl-CoA + Propionyl-CoA <=> CoA + 2-Methylacetoacetyl-CoA (rxn00676, EC 2.3.1.16, 2.3.1.9)
- Glyoxalate + Propionyl-CoA <=> L-erythro-3-Methylmalyl-CoA (rxn00682, EC 4.1.3.24)
- ATP + Propionyl-CoA + H2CO3 <=> ADP + Phosphate + H+ + D-methylmalonyl-CoA (rxn01355, EC 6.4.1.3)
- Propionyl-CoA + Choloyl-CoA <=> CoA + 3alpha,7alpha,12alpha-Trihydroxy-5beta-24-oxocholestanoyl-CoA (rxn02639, EC 2.3.1.176)
- Propionyl-CoA + Chenodeoxyglycocholoyl-CoA <=> CoA + H+ + 3alpha,7alpha-Dihydroxy-5beta-24-oxocholestanoyl-CoA (rxn03288, EC 2.3.1.16)
- Propionyl-CoA + 4,8,12-Trimethyltridecanoyl-CoA <=> CoA + 3-Oxopristanoyl-CoA (rxn03636, EC 2.3.1.154, 2.3.1.176)
- 2 Malonyl-CoA + Propionyl-CoA + 5 Methylmalonyl-CoA <=> 8 CoA + 7 CO2 + Tylactone (rxn04309)
- Propionyl-CoA + Electron-transferring flavoprotein <=> Acrylyl-CoA + Reduced electron-transferring flavoprotein (rxn06691, EC 1.3.99.3)
- 7 Malonyl-CoA + Propionyl-CoA <=> 7 CoA + 7 CO2 + 3,5,7,9,11,13,15-Heptaoxo-heptadecanoyl-[acp] (rxn07126)
- 9 Malonyl-CoA + Propionyl-CoA <=> 9 CoA + 9 CO2 + 3,5,7,9,11,13,15,17,19-Nonaoxo-henicosanoyl-[acp] (rxn07134, EC 2.3.1.-)
- Succinate + Propionyl-CoA <=> Succinyl-CoA + Propionate (rxn09174, EC 2.8.3.-)
- H2O + Oxaloacetate + Propionyl-CoA <=> CoA + H+ + Methyl-Citrate (rxn13489)
- 11 NADPH + 17 H+ + Propionyl-CoA + 6 Malonyl-acyl-carrierprotein- <=> 6 H2O + 11 NADP + CoA + 6 CO2 + 5 ACP + pentadecenoyl-ACP (C15:1ACP) (rxn13670)
- 13 NADPH + 20 H+ + Propionyl-CoA + 7 Malonyl-acyl-carrierprotein- <=> 7 H2O + 13 NADP + CoA + 7 CO2 + 6 ACP + heptadecenoyl ACP (C17:1ACP) (rxn13674, EC 2.3.1.41)
- 2 NADPH + 3 H+ + Propionyl-CoA + Malonyl-acyl-carrierprotein- <=> H2O + 2 NADP + CoA + CO2 + Fatty Acid (n-C5:0 ACP) (rxn13675)
- Propionyl-CoA + Chenodeoxycholoyl-CoA <=> CoA + 3alpha,7alpha-Dihydroxy-5beta-24-oxocholestanoyl-CoA (rxn14138, EC 2.3.1.176)
- 6 NADPH + 12 H+ + Propionyl-CoA + 6 Methylmalonyl-CoA => H2O + 6 NADP + 7 CoA + 6 CO2 + 6-Deoxyerythronolide B (rxn14196, EC 2.3.1.94)
- 6 NADPH + 12 H+ + Propionyl-CoA + 6 D-methylmalonyl-CoA => H2O + 6 NADP + 7 CoA + 6 CO2 + 6-Deoxyerythronolide B (rxn14350, EC 2.3.1.94)
- H2O + Glyoxalate + Propionyl-CoA => CoA + H+ + (R)-2-Hydroxyglutarate (rxn15092, EC 2.3.3.11)
- H2O + Glyoxalate + Propionyl-CoA => CoA + H+ + (S)-2-Hydroxyglutarate (rxn15093, EC 2.3.3.11)
- H2O + Oxaloacetate + Propionyl-CoA <=> CoA + H+ + (2S,3S)-2-hydroxybutane-1,2,3-tricarboxylate (rxn17392, EC 2.3.3.5)
- H2O + Glyoxalate + Propionyl-CoA <=> CoA + H+ + 2-HYDROXYGLUTARIC_ACID (rxn19907, EC 2.3.3.11)
- Propionyl-CoA + D-Lactate <=> Propionate + D-lactoyl-CoA (rxn20020, EC 2.8.3.-)
- Propionyl-CoA + ETF-Oxidized <=> Acrylyl-CoA + ETF-Reduced (rxn20618, EC 1.3.8.-, 1.3.99.3)
- Acetyl-CoA + Propionyl-CoA <=> CoA + beta-ketovaleryl-CoA (rxn23003, EC 2.3.1.9)
- H2O + Propionyl-CoA => CoA + H+ + Propionate (rxn24522, EC 3.1.2.18)
- NAD + H+ + Propionyl-CoA + ETF-Oxidized <=> NADH + Acrylyl-CoA + ETF-Reduced (rxn25007, EC 1.3.8.-, 1.3.99.3)
- Propionyl-CoA + 3-alpha,7-alpha,12-alpha-trihydroxy-5-beta-cholanoyl-CoA <=> CoA + 3alpha,7alpha,12alpha-Trihydroxy-5beta-24-oxocholestanoyl-CoA (rxn27505, EC 2.3.1.176)
- ATP + Propionyl-CoA + H2CO3 <=> ADP + Phosphate + (S)-2-Methyl-3-oxopropanoyl-CoA (rxn30319)
- NAD + Propionyl-CoA + Oxidized-Flavoproteins <=> NADH + H+ + Acrylyl-CoA + Reduced electron-transferring flavoprotein (rxn32992, EC 1.3.99.3)
- 9 Malonyl-CoA + Propionyl-CoA + ACP <=> 9 CoA + 9 CO2 + 3,5,7,9,11,13,15,17,19-Nonaoxo-henicosanoyl-[acp] (rxn39744)
- Propionyl-CoA + Ethanol <=> CoA + ethyl propanoate (rxn42391)
- O2 + Propionyl-CoA => H2O2 + Acrylyl-CoA (rxn42517)
- Propionyl-CoA + n-Butanol <=> CoA + butyl propanoate (rxn44563)
- 9 H+ + 9 Malonyl-CoA + Propionyl-CoA + Polyketide-ACP-Proteins <=> 10 CoA + 9 CO2 + 3,5,7,9,11,13,15,17,19-nonaoxohenicosanoyl-[acp] (rxn45346)
- Succinyl-CoA + Propionyl-CoA <=> CoA + 5-carboxy-2-methyl-3-oxopentanoyl-CoA (rxn47297)
- H2O + Glyoxalate + Propionyl-CoA <=> CoA + H+ + beta-erythro-methylmalate (rxn47372)
- Propionyl-CoA + Carnitine <=> CoA + O-propanoyl-L-carnitine (rxn47686)
- H+ + Propionyl-CoA + oxidized [electron-transfer flavoprotein] <=> Acrylyl-CoA + Reduced electron-transferring flavoprotein (rxn49994)
- H+ + Propionyl-CoA + Malonyl-acyl-carrierprotein- <=> CoA + CO2 + 3-oxopentanoyl-[ACP] (rxn51513)
- ATP + Propionyl-CoA + H2CO3 <=> ADP + Phosphate + H+ + Methylmalonyl-CoA (rxn51768)
- Propionyl-CoA + Myristoyl-CoA <=> CoA + 3-oxo-2-methylhexadecanoyl-CoA (rxn52261)
- H2O + Glyoxalate + Propionyl-CoA <=> CoA + H+ + 3-methylmalate (rxn52478)
- L-Methionine + Propionyl-CoA <=> CoA + H+ + N-propanoyl-L-methioninate (rxn53334)
- Propionyl-CoA + L-lysyl-[protein] <=> CoA + H+ + N(6)-propanoyl-L-lysyl-[protein] (rxn53621)
- H2O + Oxaloacetate + Propionyl-CoA <=> CoA + H+ + 2-methylcitrate (rxn54297)
- 2 S-Adenosyl-L-methionine + 3 H+ + 3 Malonyl-CoA + Propionyl-CoA + Donor-H2 <=> H2O + 4 CoA + 3 CO2 + 2 S-Adenosyl-homocysteine + Sulfur-Acceptors + 2-ethyl-4,6-dihydroxy-3,5-dimethylbenzaldehyde (rxn55701)
- Propionyl-CoA + N(6)-carboxybiotinyl-L-lysyl-[protein] <=> Methylmalonyl-CoA + N(6)-biotinyl-L-lysyl-[protein] (rxn56124)
- Propionyl-CoA + mycophenolyl-CoA <=> CoA + (6E)-8-(4-hydroxy-6-methoxy-7-methyl-3-oxo-1,3-dihydro-2-benzofuran-5-yl)-3-oxo-2,6-dimethyloct-6-enoyl-CoA (rxn56270)
- H2O + Propionyl-CoA => Adenosine 3-5-bisphosphate + 2 H+ + propanoyl-4'-phosphopantetheine (rxn56321)
- Propionyl-CoA + Cholesterol <=> CoA + cholesteryl propanoate (rxn57140)
- Propionyl-CoA + a long-chain 2-methyl fatty acyl-CoA <=> CoA + a long-chain 2-methyl-3-oxoacyl-CoA (rxn57176)
- Propionyl-CoA + Pentanoyl-CoA <=> CoA + 3-oxo-2-propylpentanoyl-CoA (rxn57379)
- Propionyl-CoA + platensicyl-CoA <=> CoA + 3-oxo-homoplatensic-CoA (rxn58399)
- Propionyl-CoA + Saturated-Fatty-Acyl-CoA <=> CoA + a 2-methyl-3-oxoacyl-CoA (rxn58776)
- Propionyl-CoA + Multi-methyl-branched acyl-CoA <=> CoA + a short-chain 2-methyl-3-oxoacyl-CoA (rxn59121)
- Propionyl-CoA + a medium-chain 2-methyl fatty acyl-CoA <=> CoA + a medium-chain 2-methyl-3-oxoacyl-CoA (rxn60129)